Organism: Methanococcoides burtonii (strain DSM 6242 / NBRC 107633 / OCM 468 / ACE-M)

Member: 7,8-didemethyl-8-hydroxy-5-deazariboflavin synthase, gene cofG (Mbur_1302), UniProt Q12WF6, EC 4.3.1.32
  5-amino-5-(4-hydroxybenzyl)-6-(D-ribitylimino)-5,6-dihydrouracil + S-adenosyl-L-methionine = 7,8-didemethyl-8-hydroxy-5-deazariboflavin + 5'-deoxyadenosine + L-methionine + NH4(+) + H(+) [RHEA:55204]
  Cofactors: [4Fe-4S] cluster
  Function: Catalyzes the radical-mediated synthesis of 7,8-didemethyl-8-hydroxy-5-deazariboflavin from 5-amino-5-(4-hydroxybenzyl)-6-(D-ribitylimino)-5,6-dihydrouracil.
  Evidence for the pathway: by sequence model
Member: 5-amino-6-(D-ribitylamino)uracil--L-tyrosine 4-hydroxyphenyl transferase, gene cofH (Mbur_1303), UniProt Q12WF5, EC 2.5.1.147
  5-amino-6-(D-ribitylamino)uracil + L-tyrosine + S-adenosyl-L-methionine = 5-amino-5-(4-hydroxybenzyl)-6-(D-ribitylimino)-5,6-dihydrouracil + 2-iminoacetate + 5'-deoxyadenosine + L-methionine + H(+) [RHEA:55200]
  Cofactors: [4Fe-4S] cluster
  Function: Catalyzes the radical-mediated synthesis of 5-amino-5-(4-hydroxybenzyl)-6-(D-ribitylimino)-5,6-dihydrouracil from 5-amino-6-(D-ribitylamino)uracil and L-tyrosine.
  Evidence for the pathway: by sequence model

Pathway: coenzyme F0 biosynthesis (cofactor biosynthesis) in Methanococcoides burtonii (strain DSM 6242 / NBRC 107633 / OCM 468 / ACE-M).
